EC 4.2.1.51: prephenate dehydratase

Class: Lyases (EC 4.-.-.-) > Carbon-oxygen lyases (EC 4.2.-.-) > Hydro-lyases (EC 4.2.1.-)
Reaction catalysed:
- prephenate + H(+) = 3-phenylpyruvate + CO2 + H2O
Rhea reactions: prephenate + H(+) = 3-phenylpyruvate + CO2 + H2O (RHEA:21648)
Comments:
- This enzyme in the enteric bacteria also possesses EC 5.4.99.5 activity and converts chorismate into prephenate.
Pathways recorded on its proteins:
- Amino-acid biosynthesis; L-phenylalanine biosynthesis; phenylpyruvate from prephenate (43)
- Metabolic intermediate biosynthesis; prephenate biosynthesis; prephenate from chorismate (12)
- Amino-acid biosynthesis; L-phenylalanine biosynthesis; L-phenylalanine from L-arogenate (6)

Swiss-Prot proteins (45 in 41 organisms):
- Amycolatopsis methanolica: pheA (Q44104)
- Aquifex aeolicus (strain VF5): pheA (O67085)
- Arabidopsis thaliana (Mouse-ear cress): ADT1 (Q9SA96), ADT2 (Q9SSE7), ADT6 (Q9SGD6)
- Bacillus subtilis (strain 168): pheA (P21203)
- Buchnera aphidicola subsp. Acyrthosiphon pisum (strain APS) (Acyrthosiphon pisum symbiotic bacterium): pheA (P57472)
- Buchnera aphidicola subsp. Baizongia pistaciae (strain Bp): pheA (Q89AE5)
- Buchnera aphidicola subsp. Schizaphis graminum (strain Sg): pheA (Q8K9F8)
- Corynebacterium glutamicum (strain ATCC 13032 / DSM 20300 / JCM 1318 / BCRC 11384 / CCUG 27702 / LMG 3730 / NBRC 12168 / NCIMB 10025 / NRRL B-2784 / 534): pheA (P10341)
- Enterobacter agglomerans (Erwinia herbicola) (Pantoea agglomerans): pheA (Q02286)
- Escherichia coli (strain K12): pheA (P0A9J8)
- Escherichia coli O157:H7: pheA (P0A9J9)
- Haemophilus influenzae (strain ATCC 51907 / DSM 11121 / KW20 / Rd): pheA (P43900)
- Komagataeibacter europaeus (Gluconacetobacter europaeus): gqqA (A0A0M0ELU2)
- Lactococcus lactis subsp. cremoris (strain MG1363): pheA (P43909)
- Lactococcus lactis subsp. lactis (strain IL1403) (Streptococcus lactis): pheA (Q9CEU2)
- Methanocaldococcus jannaschii (strain ATCC 43067 / DSM 2661 / JAL-1 / JCM 10045 / NBRC 100440) (Methanococcus jannaschii): pheA (Q58054)
- Mycobacterium avium (strain 104): pheA (A0Q994)
- Mycobacterium bovis (strain ATCC BAA-935 / AF2122/97): pheA (Q7TVJ6)
- Mycobacterium bovis (strain BCG / Pasteur 1173P2): pheA (A1KQH3)
- Mycobacterium leprae (strain Br4923): pheA (B8ZTU2)
- Mycobacterium leprae (strain TN): pheA (Q9CDC4)
- Mycobacterium marinum (strain ATCC BAA-535 / M): pheA (B2HMM5)
- Mycobacterium sp. (strain JLS): pheA (A3Q7Q1)
- Mycobacterium sp. (strain KMS): pheA (A1UNA3)
- Mycobacterium sp. (strain MCS): pheA (Q1B1U6)
- Mycobacterium tuberculosis (strain ATCC 25177 / H37Ra): pheA (A5U9G7)
- Mycobacterium tuberculosis (strain ATCC 25618 / H37Rv): pheA (P9WIC3)
- Mycobacterium tuberculosis (strain CDC 1551 / Oshkosh): pheA (P9WIC2)
- Mycobacterium ulcerans (strain Agy99): pheA (A0PX17)
- Mycobacteroides abscessus (strain ATCC 19977 / DSM 44196 / CCUG 20993 / CIP 104536 / JCM 13569 / NCTC 13031 / TMC 1543 / L948) (Mycobacterium abscessus): pheA (B1MEG8)
- Mycolicibacterium gilvum (strain PYR-GCK) (Mycobacterium gilvum (strain PYR-GCK)): pheA (A4T6G3)
- Mycolicibacterium paratuberculosis (strain ATCC BAA-968 / K-10) (Mycobacterium paratuberculosis): pheA (Q745J2)
- Mycolicibacterium smegmatis (strain ATCC 700084 / mc(2)155) (Mycobacterium smegmatis): pheA (A0R643)
- Mycolicibacterium vanbaalenii (strain DSM 7251 / JCM 13017 / BCRC 16820 / KCTC 9966 / NRRL B-24157 / PYR-1) (Mycobacterium vanbaalenii): pheA (A1TGX7)
- Neisseria gonorrhoeae (strain ATCC 700825 / FA 1090): pheA (Q9ZHY3)
- Petunia hybrida (Petunia): ADT2 (D3U716), ADT3 (D3U717)
- Pseudomonas aeruginosa (strain ATCC 15692 / DSM 22644 / CIP 104116 / JCM 14847 / LMG 12228 / 1C / PRS 101 / PAO1): pheA (Q9HZ67), pheC (Q01269)
- Saccharomyces cerevisiae (strain ATCC 204508 / S288c) (Baker's yeast): PHA2 (P32452)
- Schizosaccharomyces pombe (strain 972 / ATCC 24843) (Fission yeast): pha2 (O14361)
- Shigella flexneri: pheA (P0A9K0)
- Stutzerimonas stutzeri (Pseudomonas stutzeri): pheA (P27603)
